Curated chemical-gene interactions, Comparative Toxicogenomics Database
Organism: Cricetulus griseus

The compound results in increased expression of mRNA:
- DHFR, RB1, SP1 (PMID 14653808)

The compound results in increased expression of protein:
- RB1, SP1 (PMID 14653808)

The compound results in increased activity of protein:
- DHFR (PMID 14653808)

The compound results in decreased phosphorylation of protein:
- RB1 (PMID 14653808)

The compound results in increased stability of protein:
- RB1 (PMID 14653808)

Compound: 7-hydroxystaurosporine (MeSH C054852)
